(+)-camphor 6-exo-hydroxylase
EC 1.14.13.161
Class: Oxidoreductases > Acting on paired donors, with incorporation or reduction of molecular oxygen > With NADH or NADPH as one donor, and incorporation of one atom of oxygen into the other donor
Systematic name: (+)-camphor,NADPH:oxygen oxidoreductase (6-exo-hydroxylating)
Also called: (+)-camphor 6-hydroxylase

Reaction
  (+)-camphor + NADPH + H+ + O2 = (+)-6-exo-hydroxycamphor + NADP+ + H2O

Reactions in KEGG
  (+)-Camphor + NADPH + H+ + Oxygen <=> (+)-6-exo-Hydroxycamphor + NADP+ + H2O (R10045)

Substrates
  (+)-camphor; NADPH; H+; O2

Products
  (+)-6-exo-hydroxycamphor; NADP+; H2O

Pathways
  Pinene, camphor and geraniol degradation (map00907)

Comment
  A cytochrome P-450 monooxygenase isolated from Salvia officinalis (sage). Involved in the catabolism of camphor in senescent tissue.

History
  EC 1.14.13.161 created 2012

References
  Funk C et al. Catabolism of camphor in tissue cultures and leaf disks of common sage (Salvia officinalis). Arch Biochem Biophys 294:306-13 (1992) PMID:1550356
  Funk C and Croteau R. Induction and Characterization of a Cytochrome P-450-Dependent Camphor Hydroxylase in Tissue Cultures of Common Sage (Salvia officinalis). Plant Physiol 101:1231-1237 (1993) PMID:12231778
